MNXR142273: R07839

Reaction: 4-Carboxy-2-hydroxyhexa-2,4-dienedioate = (1E)-4-oxobut-1-ene-1,2,4-tricarboxylate
Mass and charge balanced.
EC numbers: 5.3.3.10 (5-carboxymethyl-2-hydroxymuconate Delta-isomerase)

The same reaction in each source database:
- ModelSEED rxn07630 (R07839): 4-Oxalomesaconate = 4-Carboxy-2-hydroxyhexa-2,4-dienedioate
